Principles of metabolic network analysis with [1-13C]glucose
Studies of the Production of Fungal Polyketides in Aspergillus nidulans by Using Systems Biology Tools . Gianni Panagiotou, et al. Appl Environ Microbiol. 2009 Apr;75(7):2212-2220. PMC2663190, F1

(A) Principles of metabolic network analysis with [1-13C]glucose. The 13C labeling pattern of pyruvate is dependent on the active metabolic pathways. For instance, pyruvate formed in the Embden-Meyerhof-Parnas (EMP) pathway contains 13C at position 3, while activity of the PP pathway results in loss of labeled carbon. Pyruvate is the precursor of valine, which is incorporated into biomass. Based on the labeling pattern of valine and other proteinogenic amino acids, the fluxes in central carbon metabolism can be resolved. (B) Major metabolic fluxes of the A. nidulans strains investigated, including strains A4 (wt), AR16msaGP74 (msaS), and AR1phk6msaGP74 (msaS+xpkA). All fluxes are relative to a glucose uptake rate of 100 mol (arbitrary value). The dashed arrows indicate that the metabolite is a precursor drained for biomass formation. See File S2 in the supplemental material for abbreviations used for metabolites. TCA, tricarboxylic acid; PPP, pentose phosphate pathway.
